APC membrane recruitment protein 1
KEGG ortholog K19407
Symbol: AMER1

Diseases
- Osteopathia striata with cranial sclerosis (H00444)

Functional classification
- KEGG Orthology (KO) > Not Included in Pathway or Brite > Unclassified: signaling and cellular processes > Structural proteins

Genes in model organisms
- Homo sapiens (human): AMER1
- Mus musculus (house mouse): Amer1
- Rattus norvegicus (rat): Amer1
- Danio rerio (zebrafish): amer1

Cross-references
- GO: 0008013 0005546

References
- Major MB et al. Wilms tumor suppressor WTX negatively regulates WNT/beta-catenin signaling. Science 316:1043-6 (2007) PMID:17510365
- Tanneberger K et al. Structural and functional characterization of the Wnt inhibitor APC membrane recruitment 1 (Amer1). J Biol Chem 286:19204-14 (2011) PMID:21498506
